N-Acyl-L-homoserine lactone (cpd18032) in ModelSEED biochemistry

formula C5H6NO3R, charge 0; SMILES *C(=O)N[C@H]1CCOC1=O

Synonyms: (3S)-3-alkanamido-4,5-dihydrofuran-2(3H)-one; AHL; AHLs; N-AHL; N-AHLs; N-acyl-L-homoserine lactones; N-acyl-S-homoserine lactone; N-acyl-S-homoserine lactones

KEGG C18049; ChEBI 55474

Formed in:
- S-Adenosyl-L-methionine + Acyl-[acyl-carrier protein] <=> 5-Methylthioadenosine + ACP + N-Acyl-L-homoserine lactone (rxn14374, EC 2.3.1.184)
- S-Adenosyl-L-methionine + Long-Chain-Acyl-ACPs <=> H+ + 5-Methylthioadenosine + ACP + N-Acyl-L-homoserine lactone (rxn48597)
Consumed in:
- H2O + N-Acyl-L-homoserine lactone <=> H+ + N-Acyl-L-homoserine (rxn14399, EC 3.1.1.81)
- H2O + H+ + N-Acyl-L-homoserine lactone <=> Carboxylic acid + L-Homoserine lactone (rxn16489, EC 3.5.1.97)
- H2O + H+ + N-Acyl-L-homoserine lactone <=> L-Homoserine lactone + a carboxylate (rxn49238)
- H2O + N-Acyl-L-homoserine lactone <=> H+ + an N-acyl-L-homoserine (rxn49489)